MNXR111249: L-2,4-diaminobutanoate carboxy-lyase

Reaction: CO2 (MNXM13) + propane-1,3-diamine (MNXM350) = H(+) (MNXM1) + L-2,4-diaminobutanoate (MNXM840)
Mass and charge balanced.
EC numbers: 4.1.1.86 (diaminobutyrate decarboxylase)

The same reaction in each source database:
- KEGG R07650 (L-2,4-diaminobutanoate carboxy-lyase): L-2,4-Diaminobutanoate <=> 1,3-Diaminopropane + CO2
- MetaCyc 4.1.1.86-RXN: H+ + L-2,4-diaminobutanoate => propane-1,3-diamine + CO2
- Rhea 15689: L-2,4-diaminobutanoate + H(+) = propane-1,3-diamine + CO2
- SABIO-RK 15693: L-2,4-Diaminobutanoate = CO2 + 1,3-Diaminopropane
- ModelSEED rxn07465 (L-2,4-diaminobutanoate carboxy-lyase; DABA DC; L-2,4-diaminobutanoate carboxy-lyase (propane-1,3-diamine-forming); L-2,4-diaminobutyrate decarboxylase; R07650; diaminobutyrate decarboxylase; l-2,4-diaminobutyrate decarboxylase): H+ + L-2,4-Diaminobutyrate = CO2 + 1,3-Propanediamine
